RHEA:15965: alkylglycerophosphoethanolamine phosphodiesterase

Enzyme classification: EC 3.1.4.39, alkylglycerophosphoethanolamine phosphodiesterase
Equation: a 1-O-alkyl-sn-glycero-3-phosphoethanolamine + H2O = a 1-O-alkyl-sn-glycero-3-phosphate + ethanolamine + H(+)
Left side:
- a 1-O-alkyl-sn-glycero-3-phosphoethanolamine [1-alkyl-sn-glycero-3-phosphoethanolamine zwitterion]: CHEBI:76168; formula C5H13NO6PR, charge 0; SMILES *OC[C@@H](O)COP(=O)([O-])OCC[NH3+]
- H2O [water]: CHEBI:15377; formula H2O, charge 0; SMILES O
Right side:
- a 1-O-alkyl-sn-glycero-3-phosphate [1-alkyl-sn-glycerol 3-phosphate(2−)]: CHEBI:58014; formula C3H6O6PR, charge -2; SMILES [1*]OC[C@@H](O)COP(=O)([O-])[O-]
- ethanolamine [ethanolaminium(1+)]: CHEBI:57603; formula C2H8NO, charge 1; SMILES [NH3+]CCO
- H(+) [hydron]: CHEBI:15378; formula H, charge 1; SMILES [H+]
Reaction SMILES (left to right): *OC[C@@]([H])(O)COP(=O)([O-])OCC[NH3+].[H]O[H]>>[1*]OC[C@@H](O)COP(=O)([O-])[O-].[NH3+]CCO.[H+]
Status: approved, chemically balanced.
Gene Ontology function: GO:0047391 alkylglycerophosphoethanolamine phosphodiesterase activity
Cross-references: MetaCyc 3.1.4.39-RXN; KEGG R04362

Enzymes curated in Swiss-Prot (4 proteins, 4 organisms):
- Bos taurus (Bovine): ENPP2, Autotaxin (A1A4K5; experimental; PMID:12119361)
- Homo sapiens (Human): ENPP2, Autotaxin (Q13822; experimental; PMID:12176993, PMID:15769751, PMID:18175805, PMID:21240271, PMID:26371182, PMID:27754931)
- Mus musculus (Mouse): Enpp2, Autotaxin (Q9R1E6; experimental; PMID:17208043, PMID:18175805, PMID:21240269, PMID:23688339, PMID:27780639)
- Rattus norvegicus (Rat): Enpp2, Autotaxin (Q64610; experimental; PMID:12119361, PMID:12633853, PMID:21240271, PMID:27075612, PMID:27268273, PMID:27660691, PMID:29259743)

Literature: PMID:21240269, PMID:23688339, PMID:4855486, PMID:21240271, PMID:597368
